SLF1 (Homo sapiens): relations recorded in Comparative Toxicogenomics Database
Gene-to-gene relations here were derived automatically, often by joining two papers through a shared chemical. They need not mean that one gene acts on the other.

SLF1 has its expression controlled by NOG [PMID 27188386].
SLF1 is affected by 2,3,7,8-tetrachlorodibenzodioxine [PMID 20106945, 21632981]; 2-methylcholine [PMID 21179406]; Arsenic [PMID 25304211]; CGP 52608 [PMID 28238834]; Enterolactone [PMID 19167446]; N-methyl-4-phenylpyridinium [PMID 24810058]; Resveratrol [PMID 19167446, 23557933]; aflatoxin B1 [PMID 20106945, 27153756]; azathioprine [PMID 22623647]; benzo[a]pyrene [PMID 27901495]; benzo[a]pyrene diol epoxide I [PMID 19150397, 20382639]; cisplatin [PMID 27392435, 27594783]; copper(II) sulfate [PMID 19549813]; coumestrol [PMID 19167446]; cyclosporin A [PMID 20106945, 21632981, 25562108]; dicrotophos [PMID 28302478]; dioxygen [PMID 26516004]; dorsomorphin [PMID 27188386]; ethyl methanesulfonate [PMID 23649840]; methyl methanesulfonate [PMID 23649840]; nickel atom [PMID 25583101]; paracetamol [PMID 22230336]; phenylmercury acetate [PMID 26272509, 27188386]; potassium chromate [PMID 22714537]; quinolin-8-ol [PMID 21632981].
SLF1 is affected by sodium arsenite [PMID 28589171]; sulforaphane [PMID 31838189]; sunitinib [PMID 31533062]; temozolomide [PMID 31758290]; trichostatin A [PMID 24935251, 26272509, 27188386]; valproic acid [PMID 17963808, 23179753, 25979313, 26272509, 27188386, 28001369].
SLF1 is in a complex with RORA.